Mir450b (MGI:MGI:3629953)
GO-CAM causal activity model. Organism: Mus musculus.

Annotated activities:
- Mir450b acts causally upstream of or within epithelial cell fate commitment [PMID 22367714]
- Mir450b acts causally upstream of or within miRNA-mediated post-transcriptional gene silencing [PMID 22367714]
- Mir450b acts causally upstream of or within negative regulation of gene expression [PMID 22367714]
- Mir450b acts causally upstream of or within epidermal cell fate specification [PMID 22367714]